EC 4.2.1.116: 3-hydroxypropionyl-CoA dehydratase (BRENDA)
Reaction: 3-hydroxypropanoyl-CoA = acryloyl-CoA + H2O
Class: Lyases > Carbon-oxygen lyases > Hydro-lyases
BRENDA pathways: CO2 fixation in Crenarchaeota; alanine metabolism
KEGG pathways: Aminobenzoate degradation; Benzoate degradation; Biosynthesis of secondary metabolites; Butanoate metabolism; Fatty acid degradation; Lysine degradation; Microbial metabolism in diverse environments; Propanoate metabolism; Tryptophan metabolism; beta-Alanine metabolism
MetaCyc pathways: 3-hydroxypropanoate cycle; 3-hydroxypropanoate/4-hydroxybutanate cycle; L-glutamate degradation V (via hydroxyglutarate); acrylate degradation I; acrylate degradation II; beta-alanine biosynthesis II; crotonate fermentation (to acetate and cyclohexane carboxylate); gallate degradation III (anaerobic); glutaryl-CoA degradation; glyoxylate assimilation; oleate beta-oxidation; propanoyl-CoA degradation II; pyruvate fermentation to butanoate; pyruvate fermentation to butanol I; pyruvate fermentation to butanol II (engineered); pyruvate fermentation to hexanol (engineered)

Loder, A.J.; Han, Y.; Hawkins, A.B.; Lian, H.; Lipscomb, G.L.; Schut, G.J.; Keller, M.W.; Adams, M.W.; Kelly, R.M. Reaction kinetic analysis of the 3-hydroxypropionate/4-hydroxybutyrate CO2 fixation cycle in extremely thermoacidophilic archaea (2016), Metab. Eng., 38, 446-463 .
Organisms: Metallosphaera sedula, Metallosphaera sedula ATCC 51363 / DSM 5348 / JCM 9185 / NBRC 15509 / TH2
Protein: Msed_2001 (A4YI89) [Metallosphaera sedula, Metallosphaera sedula ATCC 51363 / DSM 5348 / JCM 9185 / NBRC 15509 / TH2]
Natural substrates and products: 3-hydroxypropanoyl-CoA <=> acryloyl-CoA + H2O [Metallosphaera sedula, Metallosphaera sedula ATCC 51363 / DSM 5348 / JCM 9185 / NBRC 15509 / TH2]
Substrates and products: coupled assay of enzyme HPCD with 3-hydroxypropionyl-CoA synthetase (HPCS) and acryloyl-CoA reductase (ACR) [Metallosphaera sedula, Metallosphaera sedula ATCC 51363 / DSM 5348 / JCM 9185 / NBRC 15509 / TH2]
KM: kinetic modelling, overview [Metallosphaera sedula]; 0.0251 mM for 3-hydroxypropanoyl-CoA (recombinant enzyme, pH 6.5, 65°C) [Metallosphaera sedula]
Function: yeast two-hybrid assay for protein interaction analysis of 3-hydroxypropionyl-CoA dehydratase and 3-hydroxypropionyl-CoA synthetase (HPCS-HPCD), method optimization, metabolic engineering, overview [Metallosphaera sedula]; physiological function (3-hydroxypropionate/4-hydroxybutyrate (3HP/4HB) cycle fixes CO2 in extremely thermoacidophilic archaea and holds promise for metabolic engineering because of its thermostability and potentially rapid pathway kinetics. Modelling of the reactions and kinetics of five of the cycle enzymes: malonyl-CoA/succinyl-CoA reductase, 3-hydroxypropionyl-CoA synthetase, 3-hydroxypropionyl-CoA dehydratase, acryloyl-CoA reductase, and succinic semialdehyde reductase, that are recombinantly expressed in Escherichia coli. Reaction kinetics model of the 3HP/4HB cycle, overview) [Metallosphaera sedula]
Subunits: homooctamer (8 * 28000, recombinant enzyme, SDS-PAGE) [Metallosphaera sedula]
Molecular weight: 220000 Da (recombinant enzyme, gel filtration) [Metallosphaera sedula]
pH optimum: 6.5 (coupled assay at) [Metallosphaera sedula]
Temperature optimum: 65 °C (coupled assay at) [Metallosphaera sedula]
Cloning: gene hpcd, recombinant expression of His-tagged enzyme HPCD in Escherichi coli strain Rosetta 2 (DE3), coexpression with 3-hydroxypropionyl-CoA synthetase, acryloyl-CoA reductase, and succinic semialdehyde reductase. Yeast two-hybrid assay for protein interaction analysis of 3-hydroxypropionyl-CoA dehydratase and 3-hydroxypropionyl-CoA synthetase (HPCS-HPCD) [Metallosphaera sedula]
Purification: recombinant His-tagged enzyme HPCD from Escherichia coli strain Rosetta 2 (DE3) by nickel affinity chromatography [Metallosphaera sedula]
Names used: HPCD [Metallosphaera sedula]; Msed_2001 [Metallosphaera sedula]

Luo, H.; Zhou, D.; Liu, X.; Nie, Z.; Quiroga-Sanchez, D.; Chang, Y. Production of 3-hydroxypropionic acid via the propionyl-CoA pathway using recombinant Escherichia coli strains (2016), PLoS ONE, 11, e0156286 .
Organisms: Chloroflexus aurantiacus
Natural substrates and products: 3-hydroxypropanoyl-CoA <=> acryloyl-CoA + H2O
Function: metabolism (propionyl-CoA is a key precursor for 3-hydroxypropanoate formation)
Variants: production of the commercially promising platform chemical 3-hydroxypropionic acid (3-HP) via the propionyl-CoA pathway in genetically engineered Escherichia coli strain BL21(DE3). Propionate CoA-transferase from Megasphaera elsdenii and 3-hydroxypropionyl-CoA dehydratase (HPCD) from Chloroflexus aurantiacus are expressed along with propionyl-CoA dehydrogenase (PACD) from Candida rugosa, the 3-hydroxypropanoate titer of the resulting Escherichia coli Ec-PPH strain is improved by 6fold. When cultured at 30°C with 1% glucose in addition to propionate, 3-hydroxypropanoate production by Ec-PPH increases 2fold and 12fold compared to the cultivation at 37°C (4.23 mM) or without glucose (0.68 mM), respectively. Deletion of the ygfH gene encoding propionyl-CoA: succinate CoA-transferase from Ec-PPH (resulting in the strain Ec-DELTAY-PPH) leads to increase of 3-hydroxypropanoate production in shake flask experiments (15.04 mM), whereas the strain Ec-DELTAY-PPH with deletion of the prpC gene (encoding methylcitrate synthase in the methylcitrate cycle) produces 17.76 mM of 3-HP. The strain Ec-DELTAY-DELTAP-PPH with both ygfH and prpC genes deleted produces 24.14 mM of 3-HP, thus showing an 18fold increase in the 3-hydroxypropanoate titer in compare to the strain Ec-P. Disruption of the competing metabolic pathways. Established transgenic metabolic pathway, method, overview
Temperature optimum: 30 °C (in vivo)
Temperature range: 30-37 °C (recombinant PACD activity in vivo is the highest at 30°C, it decreased to 30% activity when incubated for 2 h at 37°C)
Thermal stability: 30-37 °C (recombinant PACD activity in vivo is the highest at 30°C, it decreased to 30% activity when incubated for 2 h at 37°C)
Cloning: gene hpcd, coexpression of 3-hydroxypropionyl-CoA dehydratase (HPCD) with propionyl-CoA dehydrogenase (PACD) encoded by gene pacd from Candida rugosa and propionate CoA-transferase (PCT) encoded by gene pct from Megasphaera elsdenii in Escherichia coli strain BL21(DE3) under control of the T7 promoter
Names used: 3-hydroxypropionyl-CoA dehydratase; HPCD

Lee, D.; Kim, K.J. Structural insight into substrate specificity of 3-hydroxypropionyl-coenzyme A dehydratase from Metallosphaera sedula (2018), Sci. Rep., 8, 10692 .
Organisms: Metallosphaera sedula, Metallosphaera sedula ATCC 51363 / DSM 5348 / JCM 9185 / NBRC 15509 / TH2
Protein: Msed_2001 (A4YI89) [Metallosphaera sedula, Metallosphaera sedula ATCC 51363 / DSM 5348 / JCM 9185 / NBRC 15509 / TH2]
Reaction and mechanism: 3-hydroxypropanoyl-CoA = acryloyl-CoA + H2O (molecular mechanism, overview) [Metallosphaera sedula]
Natural substrates and products: 3-hydroxypropanoyl-CoA <=> acryloyl-CoA + H2O [Metallosphaera sedula, Metallosphaera sedula ATCC 51363 / DSM 5348 / JCM 9185 / NBRC 15509 / TH2]
Substrates and products: substrate specificity of enzyme Ms3HPCD, modelling of 3-hydroxypropanoyl- and (S)-3-hydroxybutyryl-moiety binding mode of enzyme Ms3HPCD. The residues involved in the formation of the 3-hydroxypropanoate binding pocket are identified. Ms3HPCD cannot convert (R)-stereoisomer of 3-hydroxybutyryl-CoA. When (R)-3-hydroxybutyryl-CoA is used as a substrate, the positions of the 3-hydroxyl-group and the C4-moiety are reversed each other, resulting in improper positioning of the (R)-3-hydroxybutyryl-moiety in the pocket. Ms3HPCD has a tightly formed alpha3 helix near the active site, and bulky aromatic residues are located at the enoyl-group binding site, resulting in the enzyme having an optimal substrate binding site for accepting short-chain 3-hydroxyacyl-CoA as a substrate [Metallosphaera sedula, Metallosphaera sedula ATCC 51363 / DSM 5348 / JCM 9185 / NBRC 15509 / TH2]
Function: evolution (Ms3HPCD shows an overall structure and the CoA-binding mode similar to other enoyl-CoA hydratase (ECH) family enzymes, but compared with the other ECHs, Ms3HPCD has a tightly formed alpha3 helix near the active site, and bulky aromatic residues are located at the enoyl-group binding site, resulting in the enzyme having an optimal substrate binding site for accepting short chain 3-hydroxyacyl-CoA as a substrate. Phylogenetic tree analysis. The 3HPCD homologues from the phylum Crenarchaeota have an enoyl-group binding pocket similar to that of bacterial short-chain ECHs) [Metallosphaera sedula]; molecular docking simulations of 3-hydroxypropanoyl-CoA and (S)-3-hydroxybutyryl-CoA to Ms3HPCD structure, overview. When (R)-3-hydroxybutyryl-CoA is used as a substrate, the positions of the 3-hydroxyl-group and the C4-moiety are reversed each other, resulting in improper positioning of the (R)-3-hydroxybutyryl-moiety in the pocket. Structural comparison of Ms3HPCD with other enoyl-CoA hydratases, Structural basis for 3-hydroxypropanoyl-CoA substrate specificity of Ms3HPCD and active site structure, overview. Glutamate residues, Glu113 and Glu133, which act as catalytic acid and base, respectively, are positioned at the active site of Ms3HPCD [Metallosphaera sedula]; physiological function (Metallosphaera sedula is a thermoacidophilic autotrophic archaeon known to utilize the 3-hydroxypropionate/4-hydroxybutyrate cycle (3-HP/4-HB cycle) as carbon fixation pathway. 3-Hydroxypropionyl-CoA dehydratase (3HPCD) is an enzyme involved in the 3-HP/4-HB cycle by converting 3-hydroxypropionyl-CoA to acryloyl-CoA) [Metallosphaera sedula]
Subunits: x * 28300, about, sequence calculation [Metallosphaera sedula]
Crystal structure: purified enzyme in complex with CoA, hanging drop vapor diffusion method, mixing of 0.001 ml of protein solution containing 41 mg/ml in 40 mM Tris-HCl, pH8.0, with 0.001 ml of reservoir solution, containing consisting of 10% w/v PEG 8000, 0.1 M sodium-potassium phosphate, pH 6.2, 0.2 M NaCl, and 10 mM EDTA, and equilibration against 0.05 ml of reservoir solution, 20°C, X-ray diffraction structure determination and analysis at 1.8 A resolution, modelling [Metallosphaera sedula]
Cloning: gene Msed_2001, DNA and amino acid sequence determination and analysis, sequence comparisons and phylogenetic tree analysis, recombinant expression of C-terminally His6-tagged enzyme in Escherichia coli strain BL21 (DE3)-T1 [Metallosphaera sedula]
Purification: recombinant C-terminally His6-tagged enzyme from Escherichia coli strain BL21 (DE3)-T1 by nickel affinity chromatography and gel filtration to homogeneity [Metallosphaera sedula]
Names used: 3-hydroxypropionyl-coenzyme A dehydratase [Metallosphaera sedula]; 3HPCD [Metallosphaera sedula]; Ms3HPCD [Metallosphaera sedula]; Msed_2001 [Metallosphaera sedula]